Reaction: NADP(+) + 2 Ferrocytochrome b5 = 2 Ferricytochrome b5 + NADPH
Not balanced or not checked.
Compounds:
- NADP(+) (MNXM5; chebi:58349), C21H25N7O17P3, charge -3, SMILES NC(=O)C1=CC=C[N+]([C@@H]2O[C@H](COP(=O)([O-])OP(=O)([O-])OC[C@H]3O[C@@H](N4C=NC5=C4N=CN=C5N)[C@H](OP(=O)([O-])[O-])[C@@H]3O)[C@@H](O)[C@H]2O)=C1
- Ferrocytochrome b5 (MNXM726616; keggC:C00999)
- Ferricytochrome b5 (MNXM726598; keggC:C00996)
- NADPH (MNXM738702; chebi:57783), C21H26N7O17P3, charge -4, SMILES NC(=O)C1=CN([C@@H]2O[C@H](COP(=O)([O-])OP(=O)([O-])OC[C@H]3O[C@@H](N4C=NC5=C4N=CN=C5N)[C@H](OP(=O)([O-])[O-])[C@@H]3O)[C@@H](O)[C@H]2O)C=CC1

The same reaction in each source database:
- KEGG: NADPH + 2 Ferricytochrome b5 <=> NADP+ + 2 Ferrocytochrome b5

Names: NADPH:ferricytochrome-b5 oxidoreductase; NADPH--hemoprotein reductase
EC numbers: 1.6.2.4 (NADPH--hemoprotein reductase)
Source identifiers: KEGG R08539
MetaNetX MNXR150319
